Protein complexes predicted from mass spectrometry experiments, hu.MAP 3.0, confidence level 1 of 6 (1 is the highest)
Organism: Homo sapiens

Complex 03680.1: HSD17B4, TRPC5
Complex 03681.1: RNASET2, SHISA2
Complex 03682.1: RBM47, PUM1, PUM2
Complex 03683.1: LRP4, GDF10
Complex 03684.1: HLCS, SPATA46
Complex 03685.1: STK16, BLTP3A, MROH1, RIN3, SPRY4, DOP1B
Complex 03686.1: RARG, PNMA8A
Complex 03687.1: RBM12B, NCOA5
Complex 03688.1: CFAP299, Q9BXX2, ANKRD30A
Complex 03689.1: SYNPO, CORO1C
Complex 03690.1: PPFIA2, NCKAP1L, BRK1
Complex 03691.1: ICOSLG, TMC4, PREB
Complex 03692.1: NOG, MUC16
Complex 03693.1: ACRBP, FN3KRP
Complex 03694.1: CFL1, DSTN, AFAP1
Complex 03695.1: MGST1, PDCD1LG2
Complex 03696.1: MYO1G, AIF1
Complex 03697.1: NHERF2, TBC1D10A
Complex 03698.1: OXCT1, OXCT2
Complex 03699.1: FAM78B, ZMYM4, POGZ, ZNF428, CHAMP1, MAD2L2
Complex 03700.1: PDPN, EVA1A
Complex 03701.1: NPM1, NPM2, SENP5
Complex 03702.1: EPHB1, MALL
Complex 03703.1: CFAP69, ADGRG2
Complex 03704.1: ATP2A2, SLC39A7
Complex 03705.1: RRAS, RAC3, RRAS2
Complex 03706.1: DLL3, PDP2
Complex 03707.1: IL12A, FSTL1, NDUFAF6
Complex 03708.1: MAP2K5, MAP3K3, MAP3K2
Complex 03709.1: TH, NFIC, KDM3B, DNAJC12
Complex 03710.1: UBE2M, NAE1, UBA3
Complex 03711.1: TMTC4, SNX12
Complex 03712.1: TIGIT, ADNP2, RASL11A
Complex 03713.1: MYOM2, CHST3, C1QTNF7
Complex 03714.1: CHRNB4, RNF215
Complex 03715.1: NCBP2, ZC3H18
Complex 03716.1: MINK1, TNIK
Complex 03717.1: GXYLT2, MGAT4C
Complex 03718.1: VCP, VCPKMT
Complex 03719.1: UBE2L6, HERC6
